Protein lipoylation via endogenous pathway in Psychrobacter cryohalolentis (strain ATCC BAA-1226 / DSM 17306 / VKM B-2378 / K5)

Class: Protein modification

Sub-pathway: protein N(6)-(lipoyl)lysine from octanoyl-[acyl-carrier-protein]
Step 1 of 2: Octanoyltransferase, gene lipB (Pcryo_1084), UniProt Q1QBT8, EC 2.3.1.181
  octanoyl-[ACP] + L-lysyl-[protein] = N(6)-octanoyl-L-lysyl-[protein] + holo-[ACP] + H(+) [RHEA:17665]
  Location: Cytoplasm
  Function: Catalyzes the transfer of endogenously produced octanoic acid from octanoyl-acyl-carrier-protein onto the lipoyl domains of lipoate-dependent enzymes. Lipoyl-ACP can also act as a substrate although octanoyl-ACP is likely to be the physiological substrate.
  Evidence for the pathway: by sequence model
Step 2 of 2: Lipoyl synthase, gene lipA (Pcryo_0744), UniProt Q1QCS6, EC 2.8.1.8
  [[Fe-S] cluster scaffold protein carrying a second [4Fe-4S](2+) cluster] + N(6)-octanoyl-L-lysyl-[protein] + 2 oxidized [2Fe-2S]-[ferredoxin] + 2 S-adenosyl-L-methionine + 4 H(+) = [[Fe-S] cluster scaffold protein] + N(6)-[(R)-dihydrolipoyl]-L-lysyl-[protein] + 4 Fe(3+) + 2 hydrogen sulfide + 2 5'-deoxyadenosine + 2 L-methionine + 2 reduced [2Fe-2S]-[ferredoxin] [RHEA:16585]
  Cofactors: [4Fe-4S] cluster
  Location: Cytoplasm
  Evidence for the pathway: by sequence model
